cobalamin metabolic process 1, adenosylation of cobalamin (Mouse)
Organism: Mus musculus
Type: Gene Ontology causal activity model
Sourced From: R-HSA-196741 and R-HSA-3149560

Steps, upstream to downstream:
1. oxidoreductase activity, enabled by Mmachc [PMID 21697092]
   occurs in: cytosol [PMID 23270877]
   part of: cobalamin metabolic process [GO_REF:0000119]
   provides input for step 3 (Mmadhc molecular carrier activity)

2. cyanocobalamin reductase (cyanide-eliminating) (NADP+) activity, enabled by Mmachc [PMID 22642810]
   part of: cobalamin metabolic process [PMID 21697092]
   provides input for step 3 (Mmadhc molecular carrier activity)

3. molecular carrier activity, enabled by Mmadhc [PMID 22156578]
   part of: cobalamin metabolic process [GO_REF:0000119]
   is causally upstream of, positive effect (+) step 4 (Mmab corrinoid adenosyltransferase activity)

4. corrinoid adenosyltransferase activity, enabled by Mmab [PMID 12514191]
   occurs in: mitochondrial matrix
   part of: cobalamin metabolic process [PMID 12514191]
   provides input for step 5 (Mmaa molecular carrier activity)

5. molecular carrier activity, enabled by Mmaa [PMID 31056463]
   input: cobamamide [PMID 31056463]
   occurs in: mitochondrial matrix
   part of: cobalamin metabolic process [PMID 31056463]
   is constitutively upstream of step 6 (Mmut methylmalonyl-CoA mutase activity) [PMID 31056463]

6. methylmalonyl-CoA mutase activity, enabled by Mmut [PMID 7904153]
   occurs in: mitochondrial matrix
   part of: succinyl-CoA biosynthetic process [PMID 7904153]

Gene products: Mmaa, Mmab, Mmachc, Mmadhc, Mmut